Organism: Homo sapiens

Regulation collected from pathway and interaction resources:
1. PTK2 (Focal adhesion kinase 1) acts on [this gene product] [BioGRID, HPRD, PhosphoPoint, SPIKE; PMID 11513739, 16189514]
2. RIPK3 (Receptor-interacting serine/threonine-protein kinase 3) acts on [this gene product] [PhosphoPoint, SPIKE; PMID 14743216, 17145710]
3. PPP1R14A (Protein phosphatase 1 regulatory subunit 14A) inhibits [this gene product] [SIGNOR; PMID 12144526]
4. PPP1R14B (Protein phosphatase 1 regulatory subunit 14B) inhibits [this gene product] [SIGNOR; PMID 12144526]
5. PPP1R1B (Protein phosphatase 1 regulatory subunit 1B) inhibits [this gene product] [SIGNOR; PMID 10604473]
6. Signalling regulators without a cited paper, each acts on [this gene product]: AURKA [PhosphoPoint]
7. Signalling regulators without a cited paper, each inhibits [this gene product]: ROCK1, ROCK2 [Wang]
8. AR (Androgen receptor) regulates transcription of [this gene product] [HTRIdb; PMID 20610535]
9. Binding partners, no direction known: BCL2 [Lit-BM-17, SPIKE; PMID 17274640, 17145710]; CCND1 [Lit-BM-17, SPIKE; PMID 17274640, 17145710]; CCND3 [Lit-BM-17, SPIKE; PMID 17274640, 17145710]; CDC34 [Lit-BM-17, SPIKE; PMID 17274640, 17145710]; CDKN2A [Lit-BM-17, SPIKE; PMID 17274640, 17145710]; CDKN2A [Lit-BM-17, SPIKE; PMID 17274640, 17145710]; CSRNP1 [HINT, HuRI, IntAct; PMID 33961781, 32296183]; CSRNP2 [HuRI, IntAct; PMID 25416956, 32296183]; MAX [Lit-BM-17, SPIKE; PMID 17274640, 17145710]; PPP1R11 [HINT, HuRI, IntAct, SPIKE; PMID 17353931, 26496610, 27880917, 28330616, 32296183, 17145710]; PPP1R12A [HINT, IntAct, SPIKE, Wang; PMID 15164081, 17353931, 26496610, 28330616, 29262732, 17145710]; PPP1R12B [BioGRID, HINT, HPRD, SPIKE; PMID 9570949, 26496610, 26871637, 27880917, 28330616, 33961781, 16189514]; PPP1R12C [HINT, HPRD, SPIKE; PMID 27880917, 28330616, 11399775, 16189514]; PPP1R13B [HINT, LMPID; PMID 24366813, 27880917, 28330616, 33961781, 23088536]; PPP1R13L [HINT, IntAct, LMPID; PMID 21998301, 26496610, 27880917, 28330616, 33961781, 23088536]; PPP1R16A [HINT, HuRI, IntAct; PMID 28330616, 21516116, 25416956, 32296183]; PPP1R16B [HINT, IntAct; PMID 28330616, 33961781, 27107012]; PPP1R2 [HINT, IntAct, SPIKE; PMID 17353931, 27880917, 28330616, 17145710]; PPP1R2B [HuRI, IntAct; PMID 25416956, 32296183]; PPP1R3C [HINT, HuRI, IntAct; PMID 28330616, 25416956, 32296183]; PPP1R7 [HINT, HuRI, IntAct, Lit-BM-17, SPIKE; PMID 17353931, 26496610, 27880917, 28330616, 23414517, 32296183, 27173435, 17145710]; PPP1R8 [HINT, IntAct, SPIKE; PMID 17353931, 26496610, 27880917, 28330616, 33961781, 17145710]; SH2D4A [HINT, HuRI, IntAct, SPIKE; PMID 17353931, 26496610, 27880917, 28330616, 33961781, 25416956, 27107012, 32296183, 17145710]; TP53BP2 [HINT, HuRI, LMPID; PMID 24366813, 27880917, 28330616, 23088536]; ZFYVE9 [HPRD, SPIKE; PMID 15231748, 16189514]

Intercellular roles and location: intracellular

Target: PPP1CB
Identifier: P62140
Protein name: Serine/threonine-protein phosphatase PP1-beta catalytic subunit